CHCHD3: pathway-derived functional interactions
Reactome functional interaction network. Organism: Homo sapiens.

- CHCHD3 is acted on by [catalysis] CHCHD4, GFER.
- CHCHD3 is functionally linked, without direction, to [same complex, shared input] APOO, APOOL, CHCHD6, DNAJC11, HSPA9, IMMT, MICOS10, MICOS13, MTX1, MTX2, SAMM50, TMEM11.